Causal activity model. Organism: Mus musculus.

1. activity of Snord32a [genetic interaction: PMID 27820699]
   is causally upstream of or within reactive oxygen species metabolic process [genetic interaction: PMID 27820699]

2. activity of Snord32a [genetic interaction: PMID 27820699]
   is causally upstream of or within glucose metabolic process [genetic interaction: PMID 27820699]

3. activity of Snord32a [genetic interaction: PMID 27820699]
   is causally upstream of or within insulin secretion [genetic interaction: PMID 27820699]

4. activity of Snord33 [genetic interaction: PMID 27820699]
   is causally upstream of or within reactive oxygen species metabolic process [genetic interaction: PMID 27820699]

5. activity of Snord33 [genetic interaction: PMID 27820699]
   is causally upstream of or within insulin secretion [genetic interaction: PMID 27820699]

6. activity of Snord33 [genetic interaction: PMID 27820699]
   is causally upstream of or within glucose metabolic process [genetic interaction: PMID 27820699]

7. activity of Snord34 [genetic interaction: PMID 27820699]
   is causally upstream of or within reactive oxygen species metabolic process [genetic interaction: PMID 27820699]

8. activity of Snord35a [genetic interaction: PMID 27820699]
   is causally upstream of or within reactive oxygen species metabolic process [genetic interaction: PMID 27820699]

9. activity of Snord34 [genetic interaction: PMID 27820699]
   is causally upstream of or within insulin secretion [genetic interaction: PMID 27820699]

10. activity of Snord34 [genetic interaction: PMID 27820699]
   is causally upstream of or within glucose metabolic process [genetic interaction: PMID 27820699]

11. activity of Snord35a [genetic interaction: PMID 27820699]
   is causally upstream of or within insulin secretion [genetic interaction: PMID 27820699]

12. activity of Snord35a [genetic interaction: PMID 27820699]
   is causally upstream of or within glucose metabolic process [genetic interaction: PMID 27820699]

Gene products: Snord32a, Snord33, Snord34, Snord35a

Model: Snord32a Snord33 Snord34 Snord35a PMID:27820699